Organism: Mus musculus
Source: TRRUST v2
Content: regulatory links found by sentence-based text mining and checked by hand

Activated targets (37):
- Cdh5 (cadherin 5): PMID 21464949
- Tesc (tescalcin): PMID 20540995
- Cdkn1a (cyclin dependent kinase inhibitor 1A): PMID 8995437, 23066038
- Prkra (protein kinase, interferon inducible double stranded RNA dependent activator): PMID 16339759
- Zfp143 (zinc finger protein 143): PMID 10657238
- Lama1 (laminin, alpha 1): PMID 12519763, 15220343
- Ifitm5 (interferon induced transmembrane protein 5): PMID 23530031
- Proc (protein C): PMID 21745612
- Il10 (interleukin 10): PMID 10861063, 10861064
- Itga6 (integrin alpha 6): PMID 17652716
- Gpc4 (glypican 4): PMID 15297147
- Vegfa (vascular endothelial growth factor A): PMID 14662796, 9264407
- Rac2 (Rac family small GTPase 2): PMID 10098607
- Acaca (acetyl-Coenzyme A carboxylase alpha): PMID 8576128
- Hgf (hepatocyte growth factor): PMID 9223667
- Ghr (growth hormone receptor): PMID 15604202, 11390427
- Ren1 (renin 1 structural): PMID 14761860
- Lipe (lipase E, hormone sensitive type): PMID 11812735
- Acsbg1 (acyl-CoA synthetase bubblegum family member 1): PMID 16125341
- Ucp3 (uncoupling protein 3 (mitochondrial, proton carrier)): PMID 24391766
- Plaat5 (phospholipase A and acyltransferase 5): PMID 12054540
- Cebpa (CCAAT/enhancer binding protein alpha): PMID 11050170
- Hmga2 (high mobility group AT-hook 2): PMID 12799440, 11802722
- Dmd (dystrophin, muscular dystrophy): PMID 15550398
- Ptgs2 (prostaglandin-endoperoxide synthase 2): PMID 17012241
- Ahr (aryl-hydrocarbon receptor): PMID 9778040
- Ang2 (angiogenin, ribonuclease A family, member 2): PMID 17670746
- Bsg (basigin): PMID 11814679
- Acta2 (actin alpha 2, smooth muscle, aorta): PMID 12110667
- Setdb1 (SET domain, bifurcated 1): PMID 17142323
- Tert (telomerase reverse transcriptase): PMID 15511642, 11562751
- Dnmt1 (DNA methyltransferase 1): PMID 12071960
- Nrgn (neurogranin): PMID 21068393
- Pcyt1a (phosphate cytidylyltransferase 1, choline, alpha isoform): PMID 10744779
- Sod3 (superoxide dismutase 3, extracellular): PMID 15451065
- Csf1 (colony stimulating factor 1 (macrophage)): PMID 8407965
- Ptdss1 (phosphatidylserine synthase 1): PMID 21068393

Repressed targets (10):
- Slc2a3 (solute carrier family 2 (facilitated glucose transporter), member 3): PMID 15054091
- Met (met proto-oncogene, receptor tyrosine kinase): PMID 10713700, 12473536
- Pde6b (phosphodiesterase 6B, cGMP, rod receptor, beta polypeptide): PMID 15781457
- Txlng (taxilin gamma): PMID 23463631
- Kcnn3 (potassium intermediate/small conductance calcium-activated channel, subfamily N, member 3): PMID 20682843
- Mgp (matrix Gla protein): PMID 19306294
- Oprd1 (opioid receptor, delta 1): PMID 12890683
- Col2a1 (collagen, type II, alpha 1): PMID 11447232
- Slc9a2 (solute carrier family 9 (sodium/hydrogen exchanger), member 2): PMID 11287330
- Sp1 (trans-acting transcription factor 1): PMID 19306294, 9164849

Targets reported both ways (3):
- Angpt2 (angiopoietin 2): PMID 17670746, 16413606
- Nanog (Nanog homeobox): PMID 16541131
- Oprm1 (opioid receptor, mu 1): PMID 12670713, 17130167, 15703380, 9765304

Targets, direction not stated (33):
- Plaat3 (phospholipase A and acyltransferase 3): PMID 12054540
- Adcy4 (adenylate cyclase 4): PMID 18388192
- Epas1 (endothelial PAS domain protein 1): PMID 16394508
- Muc5ac (mucin 5, subtypes A and C, tracheobronchial/gastric): PMID 14570593
- Pgr (progesterone receptor): PMID 20087433
- Fbln1 (fibulin 1): PMID 11829738
- Nos3 (nitric oxide synthase 3, endothelial cell): PMID 15180995
- Cdk5r2 (cyclin dependent kinase 5, regulatory subunit 2): PMID 19437621
- Ces2c (carboxylesterase 2C): PMID 15283701
- Mapk1 (mitogen-activated protein kinase 1): PMID 10727414
- Alox8 (arachidonate 8-lipoxygenase): PMID 14711820
- Mertk (MER proto-oncogene tyrosine kinase): PMID 12153576
- Bmp2 (bone morphogenetic protein 2): PMID 17317039
- Oas1g (2'-5' oligoadenylate synthetase 1G): PMID 10567409
- Ucp2 (uncoupling protein 2 (mitochondrial, proton carrier)): PMID 11150307
- Riox2 (ribosomal oxygenase 2): PMID 24324617
- Tal1 (T cell acute lymphocytic leukemia 1): PMID 9786909
- Il6 (interleukin 6): PMID 15688401
- Dnm1 (dynamin 1): PMID 11809758
- Rest (RE1-silencing transcription factor): PMID 17130167
- Sdc1 (syndecan 1): PMID 22134060
- Tnk1 (tyrosine kinase, non-receptor, 1): PMID 19481140
- Gabra6 (gamma-aminobutyric acid type A receptor subunit alpha 6): PMID 17652716
- Tfap2c (transcription factor AP-2, gamma): PMID 12801994
- Nes (nestin): PMID 15135078
- Star (steroidogenic acute regulatory protein): PMID 16109738
- Rho (rhodopsin): PMID 15781457
- Lpl (lipoprotein lipase): PMID 15755745
- Dck (deoxycytidine kinase): PMID 15548386
- Socs3 (suppressor of cytokine signaling 3): PMID 22311708
- Cdk5r1 (cyclin dependent kinase 5, regulatory subunit 1): PMID 11724806
- Tspo (translocator protein): PMID 17402746
- Lmna (lamin A): PMID 15219855

Transcription factor: Sp3 (trans-acting transcription factor 3)
